Organism: Polaromonas sp. (strain JS666 / ATCC BAA-500)

Sub-pathway: CMP-3-deoxy-D-manno-octulosonate from 3-deoxy-D-manno-octulosonate and CTP
Step 1 of 1: 3-deoxy-manno-octulosonate cytidylyltransferase, gene kdsB (Bpro_2951), UniProt Q129C7, EC 2.7.7.38
  3-deoxy-alpha-D-manno-oct-2-ulosonate + CTP = CMP-3-deoxy-beta-D-manno-octulosonate + diphosphate [RHEA:23448]
  Location: Cytoplasm
  Evidence for the pathway: by sequence model

Pathway: CMP-3-deoxy-D-manno-octulosonate biosynthesis (nucleotide-sugar biosynthesis) in Polaromonas sp. (strain JS666 / ATCC BAA-500).
